# N6'-Acetylkanamycin-B
KEGG compound C03154

[Properties]
* Formula: C20H39N5O11
* Exact mass: 525.2646
* Mol weight: 525.55

[Reactions]
* Acetyl-CoA + Kanamycin B <=> CoA + N6'-Acetylkanamycin-B (R01889, EC 2.3.1.82)

[Cross-references]
* PubChem: 6042
* ChEBI: 18142
* J-GLOBAL: J2.740.859A
